One subsystem of iBsu1103 (BioModels MODEL2408030002), a genome-scale metabolic model of an unnamed organism: 113 reactions and 49 genes (part 2 of 2).

- 24 ATP_C10H13N5O13P3 + 24 D Alanine + Anteisoheptadecanoyllipoteichoic_acid (n=24), linked, unsubstituted_C121H236O135P24 -> 24 Pyrophosphate_H2O7P2 + 24 AMP_C10H13N5O7P + Anteisoheptadecanoyllipoteichoic_acid (n=24), linked, D_alanine substituted_C193H356N24O159P24 in the cytosol. anteisoheptadecanoyl-lipoteichoic acid synthesis (n=24), unlinked, D-alanine substituted, encoded by MUY_03927.
- 24 UDP glucose + Anteisoheptadecanoyllipoteichoic_acid (n=24), linked, unsubstituted_C121H236O135P24 <-> 24 UDP_C9H12N2O12P2 + Anteisoheptadecanoyllipoteichoic_acid (n=24), linked, glucose substituted_C265H476O255P24 in the cytosol. anteisoheptadecanoyl-lipoteichoic acid synthesis (n=24), linked, glucose substituted (EC 2.4.1.52), no gene assigned.
- 24 UDP glucose + Isotetradecanoyllipoteichoic_acid (n=24), linked, unsubstituted_C115H224O135P24 <-> 24 UDP_C9H12N2O12P2 + Isotetradecanoyllipoteichoic_acid (n=24), linked, glucose substituted_C259H464O255P24 in the cytosol. isotetradecanoyl-lipoteichoic acid synthesis (n=24), linked, glucose substituted (EC 2.4.1.52), no gene assigned.
- 24 UDP glucose + Stearoyllipoteichoic_acid (n=24), linked, unsubstituted_C123H240O135P24 <-> 24 UDP_C9H12N2O12P2 + Stearoyllipoteichoic_acid (n=24), linked, glucose substituted_C267H480O255P24 in the cytosol. stearoyl-lipoteichoic acid synthesis (n=24), linked, glucose substituted (EC 2.4.1.52), no gene assigned.
- CO2_CO2 + 30 UDP glucose + 30 UDP N acetyl D galactosamine <-> 30 UDP_C9H12N2O12P2 + 30 UMP_C9H12N2O9P + tcam_C420H692N30O391P30 in the cytosol. TECA4S, no gene assigned.
- 24 UDP glucose + Isoheptadecanoyllipoteichoic_acid (n=24), linked, unsubstituted_C121H236O135P24 <-> 24 UDP_C9H12N2O12P2 + Isoheptadecanoyllipoteichoic_acid (n=24), linked, glucose substituted_C265H476O255P24 in the cytosol. isoheptadecanoyl-lipoteichoic acid synthesis (n=24), linked, glucose substituted (EC 2.4.1.52), no gene assigned.
- 24 UDP glucose + Palmitoyllipoteichoic_acid (n=24), linked, unsubstituted_C119H232O135P24 <-> 24 UDP_C9H12N2O12P2 + Palmitoyllipoteichoic_acid (n=24), linked, glucose substituted_C263H472O255P24 in the cytosol. palmitoyl-lipoteichoic acid synthesis (n=24), linked, glucose substituted (EC 2.4.1.52), no gene assigned.
- 24 UDP N acetyl D glucosamine + Palmitoyllipoteichoic_acid (n=24), linked, unsubstituted_C119H232O135P24 <-> 24 UDP_C9H12N2O12P2 + Palmitoyllipoteichoic_acid (n=24), linked, N_acetyl_D_glucosamine_C311H544N24O255P24 in the cytosol. palmitoyl-lipoteichoic acid synthesis (n=24), linked, N-acetylglucosamine substituted (EC 2.7.8.-), encoded by MUY_03929.
- 24 UDP N acetyl D glucosamine + Myristoyllipoteichoic_acid (n=24), linked, unsubstituted_C115H224O135P24 <-> 24 UDP_C9H12N2O12P2 + Myristoyllipoteichoic_acid (n=24), linked, N_acetyl_D_glucosamine_C307H536N24O255P24 in the cytosol. myristoyl-lipoteichoic acid synthesis (n=24), linked, N-acetylglucosamine substituted (EC 2.7.8.-), encoded by MUY_03929.
- 24 UDP N acetyl D glucosamine + Anteisoheptadecanoyllipoteichoic_acid (n=24), linked, unsubstituted_C121H236O135P24 <-> 24 UDP_C9H12N2O12P2 + Anteisoheptadecanoyllipoteichoic_acid (n=24), linked, N_acetyl_D_glucosamine_C313H548N24O255P24 in the cytosol. anteisoheptadecanoyl-lipoteichoic acid synthesis (n=24), linked, N-acetylglucosamine substituted (EC 2.7.8.-), encoded by MUY_03929.
- 24 UDP N acetyl D glucosamine + Isotetradecanoyllipoteichoic_acid (n=24), linked, unsubstituted_C115H224O135P24 <-> 24 UDP_C9H12N2O12P2 + Isotetradecanoyllipoteichoic_acid (n=24), linked, N_acetyl_D_glucosamine_C307H536N24O255P24 in the cytosol. isotetradecanoyl-lipoteichoic acid synthesis (n=24), linked, N-acetylglucosamine substituted (EC 2.7.8.-), encoded by MUY_03929.
- UDP glucose + Monoglucosyl 1,2 distearoylglycerol <-> UDP_C9H12N2O12P2 + Diglucosyl 1,2 distearoylglycerol in the cytosol. stearoyl-UDP-glucosyltransferase (diglucosyl), encoded by MUY_02394.
- 24 CDP glycerol + Diglucosyl 1,2 distearoylglycerol <-> 24 CMP_C9H13N3O8P + Stearoyllipoteichoic_acid (n=24), linked, unsubstituted_C123H240O135P24 in the cytosol. stearoyl-lipoteichoic acid synthesis (n=24), linked, unsubstituted (EC 2.7.8.12), encoded by MUY_03950.
- 24 ATP_C10H13N5O13P3 + 24 D Alanine + Stearoyllipoteichoic_acid (n=24), linked, unsubstituted_C123H240O135P24 -> 24 Pyrophosphate_H2O7P2 + 24 AMP_C10H13N5O7P + Stearoyllipoteichoic_acid (n=24), linked, D_alanine substituted_C195H360N24O159P24 in the cytosol. stearoyl-lipoteichoic acid synthesis (n=24), unlinked, D-alanine substituted, encoded by MUY_03927.
- 24 UDP N acetyl D glucosamine + Stearoyllipoteichoic_acid (n=24), linked, unsubstituted_C123H240O135P24 <-> 24 UDP_C9H12N2O12P2 + Stearoyllipoteichoic_acid (n=24), linked, N_acetyl_D_glucosamine_C315H552N24O255P24 in the cytosol. stearoyl-lipoteichoic acid synthesis (n=24), linked, N-acetylglucosamine substituted (EC 2.7.8.-), encoded by MUY_03929.
- 24 UDP N acetyl D glucosamine + Isoheptadecanoyllipoteichoic_acid (n=24), linked, unsubstituted_C121H236O135P24 <-> 24 UDP_C9H12N2O12P2 + Isoheptadecanoyllipoteichoic_acid (n=24), linked, N_acetyl_D_glucosamine_C313H548N24O255P24 in the cytosol. isoheptadecanoyl-lipoteichoic acid synthesis (n=24), linked, N-acetylglucosamine substituted (EC 2.7.8.-), encoded by MUY_03929.
- 24 UDP N acetyl D glucosamine + Anteisopentadecanoyllipoteichoic_acid (n=24), linked, unsubstituted_C117H228O135P24 <-> 24 UDP_C9H12N2O12P2 + Anteisopentadecanoyllipoteichoic_acid (n=24), linked, N_acetyl_D_glucosamine_C309H540N24O255P24 in the cytosol. anteisopentadecanoyl-lipoteichoic acid synthesis (n=24), linked, N-acetylglucosamine substituted (EC 2.7.8.-), encoded by MUY_03929.
- UDP glucose + Monoglucosyl 1,2 dipalmitoylglycerol <-> UDP_C9H12N2O12P2 + Diglucosyl 1,2 dipalmitoylglycerol in the cytosol. palmitoyl-UDP-glucosyltransferase (diglucosyl), encoded by MUY_02394.
- 24 CDP glycerol + Diglucosyl 1,2 dipalmitoylglycerol <-> 24 CMP_C9H13N3O8P + Palmitoyllipoteichoic_acid (n=24), linked, unsubstituted_C119H232O135P24 in the cytosol. palmitoyl-lipoteichoic acid synthesis (n=24), linked, unsubstituted (EC 2.7.8.12), encoded by MUY_03950.
- 24 ATP_C10H13N5O13P3 + 24 D Alanine + Palmitoyllipoteichoic_acid (n=24), linked, unsubstituted_C119H232O135P24 -> 24 Pyrophosphate_H2O7P2 + 24 AMP_C10H13N5O7P + Palmitoyllipoteichoic_acid (n=24), linked, D_alanine substituted_C191H352N24O159P24 in the cytosol. palmitoyl-lipoteichoic acid synthesis (n=24), unlinked, D-alanine substituted, encoded by MUY_03927.
- 24 CDP glycerol + Diglucosyl 1,2 diisoheptadecanoylglycerol <-> 24 CMP_C9H13N3O8P + Isoheptadecanoyllipoteichoic_acid (n=24), linked, unsubstituted_C121H236O135P24 in the cytosol. isoheptadecanoyl-lipoteichoic acid synthesis (n=24), linked, unsubstituted (EC 2.7.8.12), encoded by MUY_03950.
- 24 ATP_C10H13N5O13P3 + 24 D Alanine + Isoheptadecanoyllipoteichoic_acid (n=24), linked, unsubstituted_C121H236O135P24 -> 24 Pyrophosphate_H2O7P2 + 24 AMP_C10H13N5O7P + Isoheptadecanoyllipoteichoic_acid (n=24), linked, D_alanine substituted_C193H356N24O159P24 in the cytosol. isoheptadecanoyl-lipoteichoic acid synthesis (n=24), unlinked, D-alanine substituted, encoded by MUY_03927.
- 24 CDP glycerol + Diglucosyl 1,2 diisotetradecanoylglycerol <-> 24 CMP_C9H13N3O8P + Isotetradecanoyllipoteichoic_acid (n=24), linked, unsubstituted_C115H224O135P24 in the cytosol. isotetradecanoyl-lipoteichoic acid synthesis (n=24), linked, unsubstituted (EC 2.7.8.12), encoded by MUY_03950.
- 24 ATP_C10H13N5O13P3 + 24 D Alanine + Isotetradecanoyllipoteichoic_acid (n=24), linked, unsubstituted_C115H224O135P24 -> 24 Pyrophosphate_H2O7P2 + 24 AMP_C10H13N5O7P + Isotetradecanoyllipoteichoic_acid (n=24), linked, D_alanine substituted_C187H344N24O159P24 in the cytosol. isotetradecanoyl-lipoteichoic acid synthesis (n=24), unlinked, D-alanine substituted, encoded by MUY_03927.
- UDP glucose + Diglucosyl 1,2 dipalmitoylglycerol <-> UDP_C9H12N2O12P2 + Triglucosyl 1,2 dipalmitoylglycerol in the cytosol. palmitoyl-UDP-glucosyltransferase (triglucosyl), no gene assigned.
- UDP glucose + Monoglucosyl 1,2 diisotetradecanoylglycerol <-> UDP_C9H12N2O12P2 + Diglucosyl 1,2 diisotetradecanoylglycerol in the cytosol. isotetradecanoyl-UDP-glucosyltransferase (diglucosyl), encoded by MUY_02394.
- UDP glucose + Diglucosyl 1,2 diisotetradecanoylglycerol <-> UDP_C9H12N2O12P2 + Triglucosyl 1,2 diisotetradecanoylglycerol in the cytosol. isotetradecanoyl-UDP-glucosyltransferase (triglucosyl), no gene assigned.
- 24 UDP N acetyl D glucosamine + Isohexadecanoyllipoteichoic_acid (n=24), linked, unsubstituted_C119H232O135P24 <-> 24 UDP_C9H12N2O12P2 + Isohexadecanoyllipoteichoic_acid (n=24), linked, N_acetyl_D_glucosamine_C311H544N24O255P24 in the cytosol. isohexadecanoyl-lipoteichoic acid synthesis (n=24), linked, N-acetylglucosamine substituted (EC 2.7.8.-), encoded by MUY_03929.
- UDP glucose + Monoglucosyl 1,2 diisoheptadecanoylglycerol <-> UDP_C9H12N2O12P2 + Diglucosyl 1,2 diisoheptadecanoylglycerol in the cytosol. isoheptadecanoyl-UDP-glucosyltransferase (diglucosyl), encoded by MUY_02394.
- UDP glucose + Diglucosyl 1,2 diisoheptadecanoylglycerol <-> UDP_C9H12N2O12P2 + Triglucosyl 1,2 diisoheptadecanoylglycerol in the cytosol. isoheptadecanoyl-UDP-glucosyltransferase (triglucosyl), no gene assigned.
- 24 UDP N acetyl D glucosamine + Isopentadecanoyllipoteichoic_acid (n=24), linked, unsubstituted_C117H228O135P24 <-> 24 UDP_C9H12N2O12P2 + Isopentadecanoyllipoteichoic_acid (n=24), linked, N_acetyl_D_glucosamine_C309H540N24O255P24 in the cytosol. isopentadecanoyl-lipoteichoic acid synthesis (n=24), linked, N-acetylglucosamine substituted (EC 2.7.8.-), encoded by MUY_03929.
- UDP N acetyl D glucosamine + Undecaprenyl diphospho N acetylmuramoyl L alanyl D glutamyl meso 2,6 diaminopimeloyl D alanyl D alanine <-> UDP_C9H12N2O12P2 + Undecaprenyl diphospho N acetylmuramoyl (N acetylglucosamine) L alanyl D glutamyl meso 2,6 diaminopimeloyl D alanyl D alanine in the cytosol. UDP-N-acetylglucosamine-N-acetylmuramyl-(pentapeptide)pyrophosphoryl-undecaprenol N-acetylglucosamine transferase (EC 2.4.1.227), encoded by MUY_01748.
- ATP_C10H13N5O13P3 + NH3_H4N + Undecaprenyl diphospho N acetylmuramoyl (N acetylglucosamine) L alanyl D glutamyl meso 2,6 diaminopimeloyl D alanyl D alanine -> ADP_C10H13N5O10P2 + Orthophosphate_HO4P + H+_H + Undecaprenyl diphospho N acetylmuramoyl (N acetylglucosamine) L alanyl D glutaminyl meso 2,6 diaminopimeloyl D alanyl D alanine in the cytosol. Undecaprenyl-diphospho-N-acetylmuramoyl-(N-acetylglucosamine)- (EC 6.3.1.2), encoded by MUY_02016.
- UDP glucose + Diglucosyl 1,2 dimyristoylglycerol <-> UDP_C9H12N2O12P2 + Triglucosyl 1,2 dimyristoylglycerol in the cytosol. myristoyl-UDP-glucosyltransferase (triglucosyl), no gene assigned.
- UDP glucose + Diglucosyl 1,2 dianteisopentadecanoylglycerol <-> UDP_C9H12N2O12P2 + Triglucosyl 1,2 dianteisopentadecanoylglycerol in the cytosol. anteisopentadecanoyl-UDP-glucosyltransferase (triglucosyl), no gene assigned.
- UDP glucose + Diglucosyl 1,2 diisohexadecanoylglycerol <-> UDP_C9H12N2O12P2 + Triglucosyl 1,2 diisohexadecanoylglycerol in the cytosol. isohexadecanoyl-UDP-glucosyltransferase (triglucosyl), no gene assigned.
- UDP glucose + Diglucosyl 1,2 distearoylglycerol <-> UDP_C9H12N2O12P2 + Triglucosyl 1,2 distearoylglycerol in the cytosol. stearoyl-UDP-glucosyltransferase (triglucosyl), no gene assigned.
- UDP glucose + Diglucosyl 1,2 dianteisoheptadecanoylglycerol <-> UDP_C9H12N2O12P2 + Triglucosyl 1,2 dianteisoheptadecanoylglycerol in the cytosol. anteisoheptadecanoyl-UDP-glucosyltransferase (triglucosyl), no gene assigned.
- Undecaprenyl phosphate + UDP N acetylmuramoyl L alanyl D glutamyl 6 carboxy L lysyl D alanyl D alanine <-> UMP_C9H12N2O9P + Undecaprenyl diphospho N acetylmuramoyl L alanyl D glutamyl meso 2,6 diaminopimeloyl D alanyl D alanine in the cytosol. UDPMurAc(oyl-L-Ala-D-gamma-Glu-L-Lys-D-Ala-D-Ala):undecaprenyl- (EC 2.7.8.13), encoded by MUY_01745.
- UDP N acetyl D glucosamine + Undecaprenyl phosphate <-> UMP_C9H12N2O9P + N Acetyl D glucosaminyldiphosphoundecaprenol in the cytosol. UDP-N-acetylglucosamine:undecaprenylphosphate N-acetylglucosamine -1-phosphate transferase (EC 2.7.8.33), encoded by MUY_03929.
- 24 ATP_C10H13N5O13P3 + 24 D Alanine + Myristoyllipoteichoic_acid (n=24), linked, unsubstituted_C115H224O135P24 -> 24 Pyrophosphate_H2O7P2 + 24 AMP_C10H13N5O7P + 2 H+_H + Myristoyllipoteichoic_acid (n=24), linked, D_alanine substituted_C187H342N24O159P24 in the cytosol. myristoyl-lipoteichoic acid synthesis (n=24), unlinked, D-alanine substituted, encoded by MUY_03927.
- ATP_C10H13N5O13P3 + D Glutamate + UDP N acetylmuramoyl L alanine -> ADP_C10H13N5O10P2 + Orthophosphate_HO4P + H+_H + UDP N acetylmuramoyl L alanyl D glutamate in the cytosol. UDP-N-acetylmuramoyl-L-alanine:D-glutamate ligase(ADP-forming) (EC 6.3.2.9), encoded by MUY_01746.
- ATP_C10H13N5O13P3 + meso 2,6 Diaminoheptanedioate + UDP N acetylmuramoyl L alanyl D glutamate -> ADP_C10H13N5O10P2 + Orthophosphate_HO4P + H+_H + UDP N acetylmuramoyl L alanyl D gamma glutamyl meso 2,6 diaminopimelate in the cytosol. UDP-N-acetylmuramoyl-L-alanyl-D-glutamate:meso-2,6- (EC 6.3.2.13), encoded by MUY_01744.
- ATP_C10H13N5O13P3 + D Alanyl D alanine + UDP N acetylmuramoyl L alanyl D gamma glutamyl meso 2,6 diaminopimelate -> ADP_C10H13N5O10P2 + Orthophosphate_HO4P + H+_H + UDP N acetylmuramoyl L alanyl D glutamyl 6 carboxy L lysyl D alanyl D alanine in the cytosol. UDP-N-acetylmuramoyl-L-alanyl-D-glutamyl-meso-2,6- (EC 6.3.2.10), encoded by MUY_00525.
- 45(Phosphoglyceryl) N Acetyl beta D mannosaminyl 1,4 N acetyl D glucosaminyldiphosphoundecaprenol + Peptidoglycan_polymer (n_1 subunits)_C40H63N8O21R <-> Undecaprenyl phosphate + glycerol_teichoic acid (n=45), linked, unsubstituted_C191H359N10O259P46R in the cytosol. Teichoic acid (unsubstituted) export (EC 3.6.3.40), encoded by MUY_03946 and MUY_03947.
- 45(Alanyl phosphoglyceryl) N Acetyl beta D mannosaminyl 1,4 N acetyl D glucosaminyldiphosphoundecaprenol + Peptidoglycan_polymer (n_1 subunits)_C40H63N8O21R <-> Undecaprenyl phosphate + glycerol_teichoic acid (n=45), linked, D_ala substituted_C326H584N55O304P46R in the cytosol. Teichoic acid (D-alanine substituted) export (EC 3.6.3.40), encoded by MUY_03946 and MUY_03947.
- 45 ATP_C10H13N5O13P3 + 45 D Alanine + 45(Phosphoglyceryl) N Acetyl beta D mannosaminyl 1,4 N acetyl D glucosaminyldiphosphoundecaprenol -> 45 Pyrophosphate_H2O7P2 + 45 AMP_C10H13N5O7P + 45(Alanyl phosphoglyceryl) N Acetyl beta D mannosaminyl 1,4 N acetyl D glucosaminyldiphosphoundecaprenol in the cytosol. D-alanine-poly(phosphoribitol) ligase (EC 6.1.1.13), encoded by MUY_04228 and MUY_04229 and MUY_04230 and MUY_04231.
- UDP N acetyl D glucosamine <-> UDP N acetyl D mannosamine in the cytosol. UDP-N-acetyl-D-glucosamine 2-epimerase (EC 5.1.3.14), encoded by MUY_03943.
- H2O_H2O + GA2_C39H69N2O18R <-> N Acetyl D galactosamine + beta D Galactosyl 1,4 beta D glucosylceramide in the cytosol. beta-D-Galactosyl-1,4-beta-D-glucosylceramide (EC 3.2.1.52), encoded by MUY_03954.
- H2O_H2O + N Acetylmuramoyl Ala <-> L Alanine + N Acetyl D muramoate in the cytosol. N-Acetylmuramoyl-Ala amidohydrolase (EC 3.5.1.28), encoded by (MUY_02659) or (MUY_03022) or (MUY_03939) or (MUY_00160).
- 2 O2. -> Oxygen_O2 + H2O2_H2O2 in the cytosol. Superoxide:superoxide oxidoreductase (EC 1.15.1.1), encoded by (MUY_02310) or (MUY_02320) or (MUY_02751).
- D Glucose 1 phosphate <-> D Glucose 6 phosphate in the cytosol. alpha-D-Glucose 1-phosphate 1,6-phosphomutase (EC 5.4.2.2), encoded by MUY_00185.
- Ethanolamine_C2H8NO -> NH3_H4N + Acetaldehyde_C2H4O in the cytosol. Ethanolamine ammonia-lyase (EC 4.3.1.7), no gene assigned.
- ATP_C10H13N5O13P3 + NH3_H4N + Undecaprenyl diphospho N acetylmuramoyl (N acetylglucosamine) L alanyl gamma D glutamyl L lysyl D alanyl D alanine -> ADP_C10H13N5O10P2 + Orthophosphate_HO4P + H+_H + Undecaprenyl diphospho N acetylmuramoyl (N acetylglucosamine) L alanyl D isoglutaminyl L lysyl D alanyl D alanine in the cytosol. Undecaprenyl-diphospho-N-acetylmuramoyl-(N-acetylglucosamine)- (EC 6.3.1.2), encoded by MUY_02016.
- ATP_C10H13N5O13P3 + NH3_H4N + Undecaprenyl diphospho N acetylmuramoyl (N acetylglucosamine) L alanyl D glutamyl L lysyl D alanyl D alanine -> ADP_C10H13N5O10P2 + Orthophosphate_HO4P + H+_H + Undecaprenyl diphospho N acetylmuramoyl (N acetylglucosamine) L alanyl D glutaminyl L lysyl D alanyl D alanine in the cytosol. Undecaprenyl-diphospho-N-acetylmuramoyl-(N-acetylglucosamine)- (EC 6.3.1.2), encoded by MUY_02016.
- alpha D Glucosamine 1 phosphate <-> D Glucosamine 6 phosphate in the cytosol. D-Glucosamine 1-phosphate 1,6-phosphomutase (EC 5.4.2.10), encoded by MUY_00185.
- ATP_C10H13N5O13P3 + 2 D Alanine -> ADP_C10H13N5O10P2 + Orthophosphate_HO4P + H+_H + D Alanyl D alanine in the cytosol. D-AlanineD-Alanine ligase (ADP-forming) (EC 6.3.2.4), encoded by MUY_00524.
- Palmitoyl CoA + H2O_H2O -> Hexadecanoic acid_C16H31O2 + CoA_C21H33N7O16P3S + H+_H in the cytosol. palmitoyl_CoA hydrolase (EC 3.1.2.2), encoded by (MUY_01058) or (MUY_01057).
- H2O_H2O + Phosphatidylglycerophosphate ditetradecanoyl -> Orthophosphate_HO4P + H+_H + Phosphatidylglycerol ditetradecanoyl in the cytosol. phosphatidylglycerol phosphate phosphatase (n-C14:0) (EC 3.1.3.27), no gene assigned.
- H2O_H2O + Phosphatidylglycerophosphate dihexadecanoyl -> Orthophosphate_HO4P + H+_H + Phosphatidylglycerol dihexadecanoyl in the cytosol. phosphatidylglycerol phosphate phosphatase (n-C16:0) (EC 3.1.3.27), no gene assigned.
- H2O_H2O + Phosphatidylglycerophosphate dioctadecanoyl -> Orthophosphate_HO4P + H+_H + Phosphatidylglycerol dioctadecanoyl in the cytosol. phosphatidylglycerol phosphate phosphatase (n-C18:0) (EC 3.1.3.27), no gene assigned.
- H2O_H2O + Diisoheptadecanoylphosphatidylglycerophosphate_C40H78O13P2 -> Orthophosphate_HO4P + H+_H + Diisoheptadecanoylphosphatidylglycerol_C40H78O10P in the cytosol. isoheptadecanoyl-Phosphatidylglycerophosphate phosphohydrolase (EC 3.1.3.27), no gene assigned.
- H2O_H2O + Dianteisoheptadecanoylphosphatidylglycerophosphate_C40H78O13P2 -> Orthophosphate_HO4P + H+_H + Dianteisoheptadecanoylphosphatidylglycerol_C40H78O10P in the cytosol. anteisoheptadecanoyl-Phosphatidylglycerophosphate phosphohydrolase (EC 3.1.3.27), no gene assigned.
- H2O_H2O + Diisotetradecanoylphosphatidylglycerophosphate_C34H66O13P2 -> Orthophosphate_HO4P + H+_H + Diisotetradecanoylphosphatidylglycerol_C34H66O10P in the cytosol. isotetradecanoyl-Phosphatidylglycerophosphate phosphohydrolase (EC 3.1.3.27), no gene assigned.
- H2O_H2O + Diisopentadecanoylphosphatidylglycerophosphate_C36H70O13P2 -> Orthophosphate_HO4P + H+_H + Diisopentadecanoylphosphatidylglycerol_C36H70O10P in the cytosol. isopentadecanoyl-Phosphatidylglycerophosphate phosphohydrolase (EC 3.1.3.27), no gene assigned.
- H2O_H2O + Dianteisopentadecanoylphosphatidylglycerophosphate_C36H70O13P2 -> Orthophosphate_HO4P + H+_H + Dianteisopentadecanoylphosphatidylglycerol_C36H70O10P in the cytosol. anteisopentadecanoyl-Phosphatidylglycerophosphate phosphohydrolase (EC 3.1.3.27), no gene assigned.
- H2O_H2O + Diisohexadecanoylphosphatidylglycerophosphate_C38H74O13P2 -> Orthophosphate_HO4P + H+_H + Diisohexadecanoylphosphatidylglycerol_C38H74O10P in the cytosol. isohexadecanoyl-Phosphatidylglycerophosphate phosphohydrolase (EC 3.1.3.27), no gene assigned.

Subsystem: Cell Wall and Capsule